MNXR117396: unsaturated chondroitin disaccharide hydrolase

Reaction: N-acetyl-beta-D-galactosamine 6-sulfate + 4-deoxy-L-threo-hex-4-enopyranuronate = beta-D-4-deoxy-Delta(4)-GlcpA-(1->3)-beta-D-GalpNAc6S + H2O
Mass and charge balanced.
Compounds:
- N-acetyl-beta-D-galactosamine 6-sulfate (MNXM5834; chebi:63270), C8H14NO9S, charge -1, SMILES CC(=O)N[C@@H]1[C@@H](O)[C@@H](O)[C@@H](COS(=O)(=O)[O-])O[C@H]1O
- 4-deoxy-L-threo-hex-4-enopyranuronate (MNXM729034; chebi:195277), C6H7O6, charge -1, SMILES O=C([O-])C1=C[C@H](O)[C@@H](O)C(O)O1
- beta-D-4-deoxy-Delta(4)-GlcpA-(1->3)-beta-D-GalpNAc6S (MNXM732979; chebi:63267), C14H19NO14S, charge -2, SMILES CC(=O)N[C@@H]1[C@@H](O[C@@H]2OC(C(=O)[O-])=C[C@H](O)[C@H]2O)[C@@H](O)[C@@H](COS(=O)(=O)[O-])O[C@H]1O
- H2O (WATER; mnx:WATER), H2O, charge 0, SMILES [H]O[H]
EC numbers: 3.2.1.180 (unsaturated chondroitin disaccharide hydrolase)

The same reaction in each source database:
- MetaCyc RXN-12177: 4-deoxy-beta-D-gluc-4-enuronosyl-(1,3)-N-acetyl--D-galactosamine 6-sulfate + H2O => 4-deoxy-L-threo-hex-4-enopyranuronate + N-acetyl-D-galactosamine 6-O-sulfate
- ModelSEED rxn42010: H2O + 4-Deoxy-beta-D-gluc-4-enuronosyl-(1,3)-N-acetyl-D-galactosamine 6-sulfate = 5-Dehydro-4-deoxy-D-glucuronate + N-Acetyl-D-galactosamine 6-sulfate
